Reaction: NADH (MNXM10) + decanal (MNXM7260) = (1S,2R,4S)-neodihydrocarveol (MNXM4906) + NAD(+) (MNXM8)
Not balanced or not checked.
Compounds:
- NADH (MNXM10; chebi:57945), C21H27N7O14P2, charge -2, SMILES NC(=O)C1=CN([C@@H]2O[C@H](COP(=O)([O-])OP(=O)([O-])OC[C@H]3O[C@@H](N4C=NC5=C4N=CN=C5N)[C@H](O)[C@@H]3O)[C@@H](O)[C@H]2O)C=CC1
- decanal (MNXM7260; chebi:31457), C10H20O, charge 0, SMILES CCCCCCCCCC=O
- (1S,2R,4S)-neodihydrocarveol (MNXM4906; chebi:158), C10H18O, charge 0, SMILES C=C(C)[C@H]1CC[C@H](C)[C@H](O)C1
- NAD(+) (MNXM8; chebi:57540), C21H26N7O14P2, charge -1, SMILES NC(=O)C1=CC=C[N+]([C@@H]2O[C@H](COP(=O)([O-])OP(=O)([O-])OC[C@H]3O[C@@H](N4C=NC5=C4N=CN=C5N)[C@H](O)[C@@H]3O)[C@@H](O)[C@H]2O)=C1

The same reaction in each source database:
- ModelSEED: NAD + 3 H+ + (1S,2R,4S)-Neo-dihydrocarveol = NADH + Decanal

Names: alcohol dehydrogenase [NAD(P)+]; ALCOHOL-DEHYDROGENASE-NADP+-RXN.c.metaexp.CPD-10034_CPD-8490_NAD_NADH; alcohol dehydrogenase [NAD(P)]; alcohol:NAD(P)+ oxidoreductase; aldehyde reductase (NADPH/NADH); retinal reductase; alcohol dehydrogenase [NAD(P)(+)]
EC numbers: 1.1.1.71 (alcohol dehydrogenase [NAD(P)(+)])
Source identifiers: ModelSEED rxn35829
MetaNetX MNXR181165
